Pathway: peptidoglycan biosynthesis
Organism: Lactobacillus johnsonii (strain CNCM I-12250 / La1 / NCC 533)

Class: Cell wall biogenesis

Member: D-alanine--D-alanine ligase, gene ddl (LJ_0108), UniProt Q74LS5, EC 6.3.2.4
  2 D-alanine + ATP = D-alanyl-D-alanine + ADP + phosphate + H(+) [RHEA:11224]
  Cofactors: Mg(2+), Mn(2+)
  Location: Cytoplasm
  Evidence for the pathway: by sequence model
Member: Phospho-N-acetylmuramoyl-pentapeptide-transferase, gene mraY (LJ_0970), UniProt Q74JY6, EC 2.7.8.13
  UDP-N-acetyl-alpha-D-muramoyl-L-alanyl-gamma-D-glutamyl-L-lysyl-D-alanyl-D-alanine + di-trans,octa-cis-undecaprenyl phosphate = Mur2Ac(oyl-L-Ala-gamma-D-Glu-L-Lys-D-Ala-D-Ala)-di-trans,octa-cis-undecaprenyl diphosphate + UMP [RHEA:21920]
  Cofactors: Mg(2+)
  Location: Cell membrane; Multi-pass membrane protein
  Evidence for the pathway: by sequence model
Member: UDP-N-acetylglucosamine 1-carboxyvinyltransferase, gene murA (LJ_0225), UniProt Q74LG1, EC 2.5.1.7
  phosphoenolpyruvate + UDP-N-acetyl-alpha-D-glucosamine = UDP-N-acetyl-3-O-(1-carboxyvinyl)-alpha-D-glucosamine + phosphate [RHEA:18681]
  Location: Cytoplasm
  Evidence for the pathway: by sequence model
Member: UDP-N-acetylenolpyruvoylglucosamine reductase, gene murB (LJ_0887), UniProt Q74K66, EC 1.3.1.98
  UDP-N-acetyl-alpha-D-muramate + NADP(+) = UDP-N-acetyl-3-O-(1-carboxyvinyl)-alpha-D-glucosamine + NADPH + H(+) [RHEA:12248]
  Cofactors: FAD
  Location: Cytoplasm
  Function: Cell wall formation.
  Evidence for the pathway: by sequence model
Member: UDP-N-acetylmuramate--L-alanine ligase, gene murC (LJ_1663), UniProt P61680, EC 6.3.2.8
  UDP-N-acetyl-alpha-D-muramate + L-alanine + ATP = UDP-N-acetyl-alpha-D-muramoyl-L-alanine + ADP + phosphate + H(+) [RHEA:23372]
  Location: Cytoplasm
  Function: Cell wall formation.
  Evidence for the pathway: by sequence model
Member: UDP-N-acetylmuramoylalanine--D-glutamate ligase, gene murD (LJ_0971), UniProt Q74JY5, EC 6.3.2.9
  UDP-N-acetyl-alpha-D-muramoyl-L-alanine + D-glutamate + ATP = UDP-N-acetyl-alpha-D-muramoyl-L-alanyl-D-glutamate + ADP + phosphate + H(+) [RHEA:16429]
  Location: Cytoplasm
  Evidence for the pathway: by sequence model
Member: UDP-N-acetylglucosamine--N-acetylmuramyl-(pentapeptide) pyrophosphoryl-undecaprenol N-acetylglucosamine transferase, gene murG (LJ_0972), UniProt Q74JY4, EC 2.4.1.227
  Mur2Ac(oyl-L-Ala-gamma-D-Glu-L-Lys-D-Ala-D-Ala)-di-trans,octa-cis-undecaprenyl diphosphate + UDP-N-acetyl-alpha-D-glucosamine = beta-D-GlcNAc-(1->4)-Mur2Ac(oyl-L-Ala-gamma-D-Glu-L-Lys-D-Ala-D-Ala)-di-trans,octa-cis-undecaprenyl diphosphate + UDP + H(+) [RHEA:23192]
  Location: Cell membrane; Peripheral membrane protein; Cytoplasmic side
  Evidence for the pathway: by sequence model
Member: Glutamate racemase, gene murI (LJ_0482), UniProt Q74KU5, EC 5.1.1.3
  L-glutamate = D-glutamate [RHEA:12813]
  Function: Provides the (R)-glutamate required for cell wall biosynthesis.
  Evidence for the pathway: by sequence model
